Curated chemical-gene interactions, Comparative Toxicogenomics Database
Organism: Homo sapiens

The compound results in increased expression of mRNA:
- CGA, CGB3, CYP11A1 (PMID 20663796)

The compound results in increased expression of protein:
- CGB3 (PMID 20663796)

Compound: N(6)-phenyl-cAMP (MeSH C483758)
